WDR83OS (Homo sapiens): relations recorded in Comparative Toxicogenomics Database
Gene-to-gene relations here were derived automatically, often by joining two papers through a shared chemical. They need not mean that one gene acts on the other.

WDR83OS has its expression controlled by INS [PMID 28628672].
WDR83OS is affected by 3-isobutyl-1-methyl-7H-xanthine [PMID 28628672]; Delta(9)-tetrahydrocannabinol [PMID 29691375]; Lactic Acid [PMID 30851411]; Vitamin E [PMID 19244175]; benzo[a]pyrene [PMID 27901495]; bisphenol F [PMID 28628672]; dexamethasone [PMID 28628672]; diazinon [PMID 22964155]; doxorubicin [PMID 29803840]; indometacin [PMID 28628672].